Reaction: N6-Alkylaminopurine + UDPglucose <-> UDP + N6-Alkylaminopurine-7-beta-D-glucoside (SABIO-RK)
KEGG Reaction: R04071